lipid A-core-pyrophosphoethanolamine (cpd35227) in ModelSEED biochemistry

formula C164H289N3O92P5, charge -9, mass 4133.115; SMILES CCCCCCCCCCCCCC(=O)O[C@H](CCCCCCCCCCC)CC(=O)O[C@@H]1[C@@H](NC(=O)C[C@@H](CCCCCCCCCCC)OC(=O)CCCCCCCCCCC)[C@H](OC[C@H]2O[C@H](OP(=O)([O-])[O-])[C@H](NC(=O)C[C@H](O)CCCCCCCCCCC)[C@@H](OC(=O)C[C@H](O)CCCCCCCCCCC)[C@@H]2O)O[C@H](CO[C@]2(C(=O)[O-])C[C@@H](O[C@]3(C(=O)[O-])C[C@@H](O)[C@@H](O)[C@@H]([C@H](O)CO)O3)[C@@H](O[C@H]3O[C@H]([C@@H](O)CO)[C@@H](OP(=O)([O-])[O-])[C@H](O[C@@H]4O[C@H]([C@H](O)CO[C@H]5O[C@H]([C@@H](O)CO)[C@@H](O)[C@H](O)[C@@H]5O)[C@@H](OP(=O)([O-])[O-])[C@H](O[C@H]5O[C@H](CO[C@H]6O[C@H](CO)[C@H](O)[C@H](O)[C@H]6O)[C@@H](O)[C@H](O[C@H]6O[C@H](CO)[C@@H](O)[C@H](O)[C@H]6O[C@H]6O[C@H](CO[C@H]7O[C@H]([C@@H](O)CO)[C@@H](O)[C@H](O)[C@@H]7O)[C@@H](O)[C@H](O)[C@H]6O)[C@H]5O)[C@@H]4O)[C@@H]3O)[C@@H]([C@H](O)CO)O2)[C@H]1OP(=O)([O-])OP(=O)([O-])OCC[NH3+]; InChIKey XXKCSBHBCFUNLE-AUDZSQHPSA-E

Synonyms: lipid A-core oligosaccharide pyrophosphoethanolamine

MetaCyc CPD-15242

Formed in:
- H+ + lipid A-core + L-1-PHOSPHATIDYL-ETHANOLAMINE <=> 1,2-Diacyl-sn-glycerol + lipid A-core-pyrophosphoethanolamine (rxn42910)
- H+ + L-1-PHOSPHATIDYL-ETHANOLAMINE + core oligosaccharide-lipid A (E. coli K-12 core type) (no GlcNAc) <=> 1,2-Diacyl-sn-glycerol + lipid A-core-pyrophosphoethanolamine (rxn60641)